Pathway figure: Pentose Phosphate Pathway Reactions in Photosynthesizing Cells
Paper: Pentose Phosphate Pathway Reactions in Photosynthesizing Cells. Thomas D. Sharkey. Cells. 2021 Jun;10(6):1547. PMC8234502, F2
Automatic matches of the figure's words to Homo sapiens gene names (unchecked): ATP8A2, WDTC1, SHBG, CCHCR1, RASA1, RGS6, FBP1, FOLR1, FOLR2, FUBP1, RAB14, DECR1

Caption: The Calvin–Benson cycle. Two reactions unique (or nearly so) to photosynthetic carbon metabolism link catabolic non-oxidative pentose phosphate reactions with gluconeogenic reactions to form the Calvin–Benson cycle. DHAP = dihydroxyacetone phosphate, E4P = erythrose 4-phosphate, F6P = fructose 6-phosphate, FBP = fructose 1,6-bisphosphate, FBPase = FBP phosphatase, GAP = glyceraldehyde 3-phosphate, PGA = 3-phosphoglycerate, R5P = ribose 5-phosphate, Ru5P = ribulose 5-phosphate, RuBP = ribulose 1,5-bisphosphate, S7P = sedoheptulose 7-phosphate, SBP = sedoheptulose 1,7-bisphosphate, SBPase = SBP phosphatase, ThDP = thiamine diphosphate, and Xu5P = xylulose 5-phosphate.
